RHEA:81703: an N-acyl-(4R)-4-hydroxysphinganine + ATP = N-acyl-4-hydroxysphinganine-1-phosphate + ADP + H(+)

Left side:
- an N-acyl-(4R)-4-hydroxysphinganine [N-acylphytosphingosine]: CHEBI:31998; formula C19H38NO4R, charge 0; SMILES *C(=O)N[C@@H](CO)[C@H](O)[C@H](O)CCCCCCCCCCCCCC
- ATP [ATP(4−)]: CHEBI:30616; formula C10H12N5O13P3, charge -4; SMILES Nc1ncnc2c1ncn2[C@@H]1O[C@H](COP(=O)([O-])OP(=O)([O-])OP(=O)([O-])[O-])[C@@H](O)[C@H]1O
Right side:
- N-acyl-4-hydroxysphinganine-1-phosphate [N-acylphytosphingosine 1-phosphate(2−)]: CHEBI:133525; formula C19H37NO7PR, charge -2; SMILES *C(=O)N[C@@H](COP(=O)([O-])[O-])[C@H](O)[C@H](O)CCCCCCCCCCCCCC
- ADP [ADP(3−)]: CHEBI:456216; formula C10H12N5O10P2, charge -3; SMILES Nc1ncnc2c1ncn2[C@@H]1O[C@H](COP(=O)([O-])OP(=O)([O-])[O-])[C@@H](O)[C@H]1O
- H(+) [hydron]: CHEBI:15378; formula H, charge 1; SMILES [H+]
Reaction SMILES (left to right): *C(=O)N[C@@H](CO)[C@H](O)[C@H](O)CCCCCCCCCCCCCC.NC1=NC=NC2=C1N=CN2[C@@H]1O[C@H](COP(=O)([O-])OP(=O)([O-])OP(=O)([O-])[O-])[C@@H](O)[C@H]1O>>*C(=O)N[C@@H](COP(=O)([O-])[O-])[C@H](O)[C@H](O)CCCCCCCCCCCCCC.NC1=NC=NC2=C1N=CN2[C@@H]1O[C@H](COP(=O)([O-])OP(=O)([O-])[O-])[C@@H](O)[C@H]1O.[H+]
Status: approved, chemically balanced.
Comment: Parent reaction
Specific form of: an N-acyl-sphingoid base + ATP = an N-acylsphingoid base 1-phosphate + ADP + H(+) (RHEA:81587)
General form of 1 reaction(s):
- N-hexanoyl-(4R)-hydroxysphinganine + ATP = N-hexanoyl-(4R)-hydroxysphinganine-1-phosphate + ADP + H(+) (RHEA:47916)
